Phosphatidylglycerol (Saureus) (cpd16085) in ModelSEED biochemistry

BiGG pg_SA

Formed in:
- H2O + 0.02 Phosphatidylglycerophosphate (Saureus) <=> Phosphate + 0.02 Phosphatidylglycerol (Saureus) (rxn10874)
Consumed in:
- 0.04 Phosphatidylglycerol (Saureus) <=> Glycerol + 0.02 Cardiolipin (Saureus) (rxn10856)